Regulon: SCO5033 regulon
Species: Streptomyces coelicolor A3(2)
Database: Abasy Atlas

Activated targets (3):
- SCO5032, alkyl hydroperoxide reductase: strong evidence
- ahpD (SCO5031), hypothetical protein: strong evidence
- SCO5033, hydrogen peroxide sensing regulator: strong evidence
